Pathway figure: Schematic diagram shows the therapeutic effects of ergosterol on diabetic nephropathy
Paper: Ergosterol Ameliorates Diabetic Nephropathy by Attenuating Mesangial Cell Proliferation and Extracellular Matrix Deposition via the TGF-β1/Smad2 Signaling Pathway. Zhonghua Dong, et al. Nutrients. 2019 Feb;11(2):483. PMC6412245, Figure 9
Automatic matches of the figure's words to Homo sapiens gene names (unchecked): SMAD2, SMAD4, PCNA
